hydrogen ethanimidoylphosphonate (cpd46109) in ModelSEED biochemistry

formula C2H6NO3P, charge 0, mass 122.04; SMILES CC(=[NH2+])P(=O)([O-])O; InChIKey SSJPUSYETCKREE-UHFFFAOYSA-N

MetaCyc CPD-22775

Consumed in:
- hydrogen ethanimidoylphosphonate => 1-aminoethenylphosphonate (rxn57022)
- H2O + hydrogen ethanimidoylphosphonate <=> NH3 + H+ + hydrogen acetylphosphonate (rxn58739)